Causal activity model. Organism: Mus musculus.

1. activity of Ext1 [mutant phenotype: PMID 21148566]
   is causally upstream of or within hematopoietic stem cell differentiation [mutant phenotype: PMID 21148566]
2. activity of Ext1 [mutant phenotype: PMID 21148566]
   is causally upstream of or within BMP signaling pathway [mutant phenotype: PMID 21148566]
3. activity of Ext1 [mutant phenotype: PMID 21148566]
   is causally upstream of or within response to heparin [mutant phenotype: PMID 21148566]
4. activity of Ext1 [mutant phenotype: PMID 21148566]
   is causally upstream of or within heparin proteoglycan biosynthetic process [mutant phenotype: PMID 21148566]

Gene products: Ext1

Model: Mouse Ext1 PMID:21148566